Organism: Acinetobacter baumannii (strain AB0057)

Sub-pathway: chorismate from D-erythrose 4-phosphate and phosphoenolpyruvate
Step 2 of 7: 3-dehydroquinate synthase, gene aroB (AB57_3642), UniProt B7IAV6, EC 4.2.3.4
  7-phospho-2-dehydro-3-deoxy-D-arabino-heptonate = 3-dehydroquinate + phosphate [RHEA:21968]
  Cofactors: Co(2+), Zn(2+), NAD(+)
  Location: Cytoplasm
  Function: Catalyzes the conversion of 3-deoxy-D-arabino-heptulosonate 7-phosphate (DAHP) to dehydroquinate (DHQ).
  Evidence for the pathway: by sequence model
Step 3 of 7: 3-dehydroquinate dehydratase, gene aroQ (AB57_2358), UniProt B7I9Y9, EC 4.2.1.10
  3-dehydroquinate = 3-dehydroshikimate + H2O [RHEA:21096]
  Function: Catalyzes a trans-dehydration via an enolate intermediate.
  Evidence for the pathway: by sequence model
Step 4 of 7: Shikimate dehydrogenase (NADP(+)), gene aroE (AB57_3561), UniProt B7IA68, EC 1.1.1.25
  shikimate + NADP(+) = 3-dehydroshikimate + NADPH + H(+) [RHEA:17737]
  Function: Involved in the biosynthesis of the chorismate, which leads to the biosynthesis of aromatic amino acids. Catalyzes the reversible NADPH linked reduction of 3-dehydroshikimate (DHSA) to yield shikimate (SA).
  Evidence for the pathway: by sequence model
Step 7 of 7: Chorismate synthase, gene aroC (AB57_1923), UniProt B7I5W6, EC 4.2.3.5
  5-O-(1-carboxyvinyl)-3-phosphoshikimate = chorismate + phosphate [RHEA:21020]
  Cofactors: FMNH2
  Evidence for the pathway: by sequence model

Pathway: chorismate biosynthesis (metabolic intermediate biosynthesis) in Acinetobacter baumannii (strain AB0057).
